Organism: Homo sapiens

Regulation collected from pathway and interaction resources:
- MAP3K12 (Mitogen-activated protein kinase kinase kinase 12) acts on [this gene product] [HPRD, PhosphoPoint, SPIKE; PMID 16169070]
- NFE2L2 (Nuclear factor erythroid 2-related factor 2) acts on [this gene product] [SPIKE; PMID 16217041]
- Signalling regulators without a cited paper, each activates [this gene product]: EIF1, EIF1AX, EIF2S2, EIF5, EIF5B, EIF6, RPS6KB1 [Wang]
- hsa-miR-133a-3p targets the mRNA of [this gene product] [miRTarBase; PMID 23969999]
- Binding partners, no direction known: FTH1 [HINT, HPRD, IntAct, SPIKE; PMID 25910212, 33961781, 11591653, 16169070, 16189514, 21516116, 25416956, 31515488]; [this gene product] [HINT, HPRD, IntAct, Lit-BM-17; PMID 16790936, 19923220, 20159981, 25502805, 25910212, 33135680, 11591653, 16169070, 16189514, 25416956, 31515488]; GADD45A [HPRD, SPIKE; PMID 16169070]; HTT [IntAct, Lit-BM-17; PMID 23275563, 32814053]; MPHOSPH6 [HPRD, SPIKE; PMID 15231747, 16189514]; NAMPT [Lit-BM-17, SPIKE; PMID 18486613]; PTN [HPRD, SPIKE; PMID 16169070, 16713569]; SDCBP [HINT, HuRI, IntAct; PMID 33961781, 25416956, 32296183]; SMAD9 [HPRD, SPIKE; PMID 15231748, 16189514]; TAF10 [HPRD, SPIKE; PMID 16169070]

Intercellular roles and location: ecm, extracellular, intracellular

Target: FTL
Identifier: P02792
Protein name: Ferritin light chain